Model Exported from COBRA Toolbox (BioModels MODEL2408040004): Phenylalanine, tyrosine and tryptophan biosynthesis
Organism: an unnamed organism
18 reactions and 12 genes.

1. PTT1, EC 2.5.1.54
   H2O + Phosphoenolpyruvate + D-Erythrose 4-phosphate => Orthophosphate + 2-Dehydro-3-deoxy-D-arabino-heptonate 7-phosphate  (cytoplasm)

2. PTT2, EC 4.2.3.4
   2-Dehydro-3-deoxy-D-arabino-heptonate 7-phosphate => Orthophosphate + 3-Dehydroquinate  (cytoplasm)
   Genes: COBRAProtein214

3. PTT3, EC 4.2.1.10
   3-Dehydroquinate <=> H2O + 3-Dehydroshikimate  (cytoplasm)
   Genes: COBRAProtein215

4. PTT4, EC 1.1.1.25
   Hydron + NADPH + 3-Dehydroshikimate <=> NADP+ + Shikimate  (cytoplasm)
   Genes: COBRAProtein216

5. PTT6, EC 2.7.1.71
   Adenosine 5'-triphosphate + Shikimate => Adenosine 5'-diphosphate + Shikimate 3-phosphate  (cytoplasm)

6. PTT7, EC 2.5.1.19
   Phosphoenolpyruvate + Shikimate 3-phosphate <=> Orthophosphate + 5-O-(1-Carboxyvinyl)-3-phosphoshikimate  (cytoplasm)
   Genes: COBRAProtein219

7. PTT8, EC 4.2.3.5
   5-O-(1-Carboxyvinyl)-3-phosphoshikimate => Orthophosphate + Chorismate  (cytoplasm)
   Genes: COBRAProtein220

8. PTT9, EC 4.1.3.27
   L-Glutamine + Chorismate => L-Glutamate + Pyruvate + Anthranilate  (cytoplasm)

9. PTT10, EC 2.4.2.18
   5-Phospho-alpha-D-ribose 1-diphosphate + Anthranilate <=> Pyrophosphate + N-(5-Phospho-D-ribosyl)anthranilate  (cytoplasm)
   Genes: COBRAProtein224

10. PTT11, EC 5.3.1.24
   N-(5-Phospho-D-ribosyl)anthranilate => 1-(2-Carboxyphenylamino)-1-deoxy-D-ribulose 5-phosphate  (cytoplasm)
   Genes: COBRAProtein225

11. PTT12, EC 4.1.1.48
   1-(2-Carboxyphenylamino)-1-deoxy-D-ribulose 5-phosphate => H2O + Carbon dioxide + Indoleglycerol phosphate  (cytoplasm)
   Genes: COBRAProtein226

12. PTT13, EC 4.2.1.20
   Indoleglycerol phosphate => D-Glyceraldehyde 3-phosphate + Indole  (cytoplasm)
   Genes: COBRAProtein227

13. PTT24, EC 4.2.1.20
   L-Serine + Indoleglycerol phosphate => H2O + L-Tryptophan + D-Glyceraldehyde 3-phosphate  (cytoplasm)

14. PTT15, EC 5.4.99.5
   Chorismate <=> Prephenate  (cytoplasm)

15. PTT16, EC 4.2.1.51
   Prephenate => H2O + Carbon dioxide + Phenylpyruvate  (cytoplasm)
   Genes: COBRAProtein229

16. PTT20, EC 1.3.1.12
   NAD+ + Prephenate <=> Carbon dioxide + Hydron + NADH + 3-(4-Hydroxyphenyl)pyruvate  (cytoplasm)
   Genes: COBRAProtein233

17. PTT22, EC 2.6.1.57
   L-Aspartate + Prephenate => Oxaloacetate + L-Arogenate  (cytoplasm)

18. PTT23, EC 4.2.1.51
   L-Arogenate => H2O + Carbon dioxide + L-Phenylalanine  (cytoplasm)
   Genes: COBRAProtein178